Organism: Homo sapiens
Source: miRTarBase
Content: experimentally tested microRNA to target interactions; genes are those of the organism named

Weak evidence from HITS-CLIP, PMID 19536157 (7):
SPECC1 SLC2A8 ITPA ENTPD4 GDF7 MED7 CUBN

Weak evidence from HITS-CLIP, PMID 21572407 (14):
RNF216, RRP36, ANKRD36, ACTR5, XPO5, PNPT1, ST3GAL1, MAFF, DNAJB13, FANCC, GPR155, THAP6, COL13A1, MED29

Weak evidence from HITS-CLIP, PMID 22927820 (1):
- ACOT9 (acyl-CoA thioesterase 9)

Weak evidence from HITS-CLIP, PMID 23313552 (12):
SLC68A1, RUNDC1, SRCAP, LCOR, MRPS25, KIAA1143, KCNA7, LYRM4, C3orf62, SLC26A2, SLC35E1, PHLDA2

Weak evidence from HITS-CLIP, PMID 23706177 (2):
SAR1A, FLG2

Weak evidence from HITS-CLIP, PMID 23824327 (177):
TDRD1, F2RL1, C3, ORAI2, CDK4, ZBTB8A, WDR17, TERF2, DNPEP, TIMM8A, DPY19L4, ACP6, ESYT2, UNC13A, FLYWCH2, SIK2, OPTN, SOX17, NOM1, THAP2, NFE2L1, ADCY2, ZNF281, POGLUT3, CHDH,
ALG14, RNF19B, SLC35E2B, SSTR2, ESF1, CYP20A1, GP2, KAT7, CCDC142, KCMF1, PIGG, MTO1, SMG1, GDE1, NKAP, POLR2D, QPRT, MRI1, RAB11FIP1, NKPD1, XIAP, INO80, SLC60A2, RGS9BP, MAPK1,
SLC25A33, ZNF655, CNDP1, SLC1A5, ALG1, LIMS1, NARS1, RPS15A, PSMB5, TLCD4, CYB5D1, BMERB1, MASTL, AGAP9, KDELR1, MED18, RNF170, ARL17B, ZNF74, OMD, TIAL1, BAMBI, TCF23, FADS6, ARIH2OS,
TIGD6, HLA-E, SNTB2, SLC35E3, GMEB1, RPS6KA5, ZYG11B, CEP89, ANKRD9, IBA57, HS3ST1, NAGK, CENPM, LIN52, PGBD5, MOGAT1, POU2F3, HEYL, SLC16A5, MAP4K2, PTGR2, NFX1, SF3A1, CINP, ROBO1,
ADM2, HACD4, SYNPO2L, OLA1, TMEM250, DGKE, ABCA6, RAB10, JPH2, BMS1, SMTNL2, PGBD4, WDR31, IYD, LRRC3C, ARHGEF5, SBNO1, RFC2, BROX, PTCD3, MYH11, NCBP3, IL2RA, SPIB, STXBP2,
ZNF573, TASL, SLC38A9, PLXDC2, RNF157, DUSP18, TMCO1, CCS, NIP7, SLC16A10, PDP2, LRCH3, TEP1, MPLKIP, ARSK, PRR23A, MCM8, TMEM40, XKR4, MYCBP, TECPR1, RBM23, TSHZ2, ZNF786, LONP2,
KRABD2, FAM217B, FIG4, MKLN1, MAVS, TAS2R5, PLEKHS1, YME1L1, ELK1, SEC23B, ROMO1, DCAF7, MTAP, LRAT, GK5, F2, PLEKHM3, CCR6, LILRA2, MEAF6, AKR7L, METTL27, ZNF841, SGO1, FMN1,
NAA50, GPRIN3

Weak evidence from HITS-CLIP, PMID 24906430 (13):
- ABL2 (ABL proto-oncogene 2, non-receptor tyrosine kinase)
- ANG (angiogenin)
- BTN3A2 (butyrophilin subfamily 3 member A2)
- CRISPLD2 (cysteine rich secretory protein LCCL domain containing 2)
- HEBP2 (heme binding protein 2)
- IDS (iduronate 2-sulfatase)
- PHLDA3 (pleckstrin homology like domain family A member 3)
- POM121L7P (POM121 transmembrane nucleoporin like 7 pseudogene)
- RHBDL2 (rhomboid like 2)
- SNX22 (sorting nexin 22)
- SYAP1 (synapse associated protein 1)
- ZFP14 (ZFP14 zinc finger protein)
- ZNF790 (zinc finger protein 790)

Weak evidence from HITS-CLIP, PMID 27418678 (18):
APOA1, ATP5PB, CALCOCO2, CRPPA, FAM9B, GFPT1, H2AC12, LUC7L, MAGT1, METTL2B, PIGX, POFUT4, PTPN2, SMAGP, TTLL12, UBE2G2, ZC3H15, ZNF417

Weak evidence from HITS-CLIP, PMID 28735896 (2):
- APOM (apolipoprotein M)
- MMP17 (matrix metallopeptidase 17)

Weak evidence from PAR-CLIP, PMID 20371350 (7):
HM13, MYO1C, CSF1, ORC6, PRSS16, SAMD4B, VIM

Weak evidence from PAR-CLIP, PMID 21572407 (9):
AP1S1, ERC1, FAM89A, H2BC5, LAMTOR3, NDRG1, RBM43, TVP23B, TVP23C

Weak evidence from PAR-CLIP, PMID 22012620 (15):
- ABCF1 (ATP binding cassette subfamily F member 1)
- DSN1 (DSN1 component of MIS12 kinetochore complex)
- FHDC1 (FH2 domain containing 1)
- HSPA4L (heat shock protein family A (Hsp70) member 4 like)
- MYCN (MYCN proto-oncogene, bHLH transcription factor)
- PARVB (parvin beta)
- RFX7 (regulatory factor X7)
- SLC4A1 (solute carrier family 4 member 1 (Diego blood group))
- SULT1B1 (sulfotransferase family 1B member 1)
- TIMM29 (translocase of inner mitochondrial membrane 29)
- TIPE1 (TNF alpha induced protein 8 like 1)
- TXK (TXK tyrosine kinase)
- YIPF4 (Yip1 domain family member 4)
- YWHAB (tyrosine 3-monooxygenase/tryptophan 5-monooxygenase activation protein beta)
- ZMYM1 (zinc finger MYM-type containing 1)

Weak evidence from PAR-CLIP, PMID 22100165 (1):
CLCN6

Weak evidence from PAR-CLIP, PMID 22291592 (1):
- PRMT3 (protein arginine methyltransferase 3)

Weak evidence from PAR-CLIP, PMID 23446348 (16):
- BIRC5 (baculoviral IAP repeat containing 5)
- COPA (coat protein complex I subunit alpha)
- FBXO27 (F-box protein 27)
- GDI1 (GDP dissociation inhibitor 1)
- GRK7 (G protein-coupled receptor kinase 7)
- GTF2F1 (general transcription factor IIF subunit 1)
- H2AX (H2A.X variant histone)
- MCAM (melanoma cell adhesion molecule)
- MED16 (mediator complex subunit 16)
- MFAP2 (microfibril associated protein 2)
- NCAPD2 (non-SMC condensin I complex subunit D2)
- PNMA2 (PNMA family member 2)
- PYCARD (PYD and CARD domain containing)
- RAB32 (RAB32, member RAS oncogene family)
- SHISA9 (shisa family member 9)
- TOMM70 (translocase of outer mitochondrial membrane 70)

Weak evidence from PAR-CLIP, PMID 23592263 (17):
- PPP1R11 (protein phosphatase 1 regulatory inhibitor subunit 11)
- REL (REL proto-oncogene, NF-kB subunit)
- PRRC2B (proline rich coiled-coil 2B)
- HMOX1 (heme oxygenase 1)
- SOD2 (superoxide dismutase 2)
- CD3E (CD3 epsilon subunit of T-cell receptor complex)
- POTED (POTE ankyrin domain family member D)
- SMOX (spermine oxidase)
- ZFYVE27 (zinc finger FYVE-type containing 27)
- RPS14 (ribosomal protein S14)
- OSBPL10 (oxysterol binding protein like 10)
- FHL2 (four and a half LIM domains 2)
- PIGO (phosphatidylinositol glycan anchor biosynthesis class O)
- BSCL2 (BSCL2 lipid droplet biogenesis associated, seipin)
- SUPT16H (SPT16 homolog, facilitates chromatin remodeling subunit)
- GPR137C (G protein-coupled receptor 137C)
- DNAJC10 (DnaJ heat shock protein family (Hsp40) member C10)

Weak evidence from PAR-CLIP, PMID 24398324 (5):
- GNG12 (G protein subunit gamma 12)
- AP3B2 (adaptor related protein complex 3 subunit beta 2)
- UTP4 (UTP4 small subunit processome component)
- ZNF485 (zinc finger protein 485)
- SLC2A1 (solute carrier family 2 member 1)

Weak evidence from PAR-CLIP, PMID 26701625 (19):
E2F6, INTS3, THY1, FEM1A, XPC, GNB1, KDM6B, UQCC3, SMCR8, ISY1-RAB43, RAB43, NFIC, LMNB2, SCAMP4, PLXNA1, HOXA7, PKM, CDC37, CHERP

Weak evidence from PAR-CLIP, PMID 27292025 (58):
- SMYD4 (SET and MYND domain containing 4)
- QSOX1 (quiescin sulfhydryl oxidase 1)
- ECE1 (endothelin converting enzyme 1)
- HEATR5A (HEAT repeat containing 5A)
- EEF2K (eukaryotic elongation factor 2 kinase)
- RACGAP1 (Rac GTPase activating protein 1)
- FFAR1 (free fatty acid receptor 1)
- PRPF38A (pre-mRNA processing factor 38A)
- PIK3R2 (phosphoinositide-3-kinase regulatory subunit 2)
- MLXIP (MLX interacting protein)
- DCAF16 (DDB1 and CUL4 associated factor 16)
- ZNF347 (zinc finger protein 347)
- AK3 (adenylate kinase 3)
- ORC1 (origin recognition complex subunit 1)
- ZNF154 (zinc finger protein 154)
- TIMM50 (translocase of inner mitochondrial membrane 50)
- ALOX5AP (arachidonate 5-lipoxygenase activating protein)
- MAPKAPK5 (MAPK activated protein kinase 5)
- VWC2 (von Willebrand factor C domain containing 2)
- KRI1 (KRI1 homolog)
- TUBD1 (tubulin delta 1)
- LYN (LYN proto-oncogene, Src family tyrosine kinase)
- GPR161 (G protein-coupled receptor 161)
- BCL7B (BAF chromatin remodeling complex subunit BCL7B)
- BORCS7 (BLOC-1 related complex subunit 7)
- ZNF320 (zinc finger protein 320)
- NUDT3 (nudix hydrolase 3)
- TFDP2 (transcription factor Dp-2)
- SIGLEC6 (sialic acid binding Ig like lectin 6)
- ZNF34 (zinc finger protein 34)
- MGAT1 (alpha-1,3-mannosyl-glycoprotein 2-beta-N-acetylglucosaminyltransferase)
- AS3MT (arsenite methyltransferase)
- NOL10 (nucleolar protein 10)
- ZNF226 (zinc finger protein 226)
- AGO3 (argonaute RISC catalytic component 3)
- UROS (uroporphyrinogen III synthase)
- ARSA (arylsulfatase A)
- DBT (dihydrolipoamide branched chain transacylase E2)
- GPSM2 (G protein signaling modulator 2)
- ZNF713 (zinc finger protein 713)
- CISD2 (CDGSH iron sulfur domain 2)
- CCDC170 (coiled-coil domain containing 170)
- MRPS23 (mitochondrial ribosomal protein S23)
- GPR75 (G protein-coupled receptor 75)
- PGCKA1 (PDCD10 and GCKIII kinases associated 1)
- MREG (melanoregulin)
- GRSF1 (G-rich RNA sequence binding factor 1)
- MIMS2 (mitochondrial inner membrane structural 2)
- APOBEC3A (apolipoprotein B mRNA editing enzyme catalytic subunit 3A)
- MSRB1 (methionine sulfoxide reductase B1)
- GALNT6 (polypeptide N-acetylgalactosaminyltransferase 6)
- NKD1 (NKD inhibitor of Wnt signaling pathway 1)
- POLD4 (DNA polymerase delta 4, accessory subunit)
- SPON2 (spondin 2)
- SEC14L4 (SEC14 like lipid binding 4)
- EMC3 (ER membrane protein complex subunit 3)
- MPRIP (myosin phosphatase Rho interacting protein)
- KLHL7 (kelch like family member 7)

microRNA: hsa-miR-3135b
